nitrosobenzylmethylamine
Rattus norvegicus, Comparative Toxicogenomics Database, MeSH C014707

Nitrosobenzylmethylamine results in increased expression of mRNA:
- A2m, Abcc5, Abcg1, Abhd6, Acsl5, Actb, Actr2, Adamts1, Adrm1, Agpat4, Agps, Akr1b15, Alcam, Alg10, Alox5, Ambp, Anxa1, Anxa2, Anxa3, Anxa4, Apln, Apod, Apold1, Aqp3, Aqp9, Arcn1, Areg, Arf4, Arfrp1, Arg1, Arhgap17, Atf3, Atf4, Atg3, Atic, Atp2a2, Atp6v0e1, Atp6v1b2, Atp6v1d, Avpi1, B2m, B4galt6, Bax, Bbc3, Bcl2a1, Birc3, Btg2, Btg3, Bzw1, C1galt1, Ca2, Cacna1b, Cacybp, Calm3, Carhsp1, Casp3, Ccl2, Ccn4, Ccnb1, Ccnd1, Ccng1, Cct3, Cd24, Cd44, Cd47, Cd81, Cdc37, Cdc42, Cdhr1, Cdk1, Cdkn1a, Cdkn1c, Cebpb, Cebpd, Cept1, Ces2a, Cfl1, Chmp3, Cldn1, Clec2d, Clic1, Cltc, Cnn3, Commd3, Coq10b, Coro1a, Cs, Csnk2a1, Csnk2b, Cst6, Ctsd, Cxcl10, Cyb5b, Cycs, Cyp3a9, Dctpp1, Ddah1, Ddx19b, Ddx39a, Ddx5, Dgat1, Dlx5, Dnaja1, Dnaja2, Dnajb9, Dnajc3, Dnase1l3, Dusp5, Dusp6, Dynll1, Edn1, Egr2, Eif1a, Eif1ad, Eif2ak2, Eif2s1, Eif2s2, Eif4a1, Eif4e, Eif4ebp1, Eif5, Elob, Eloc, Eno1, Ero1a, F2r, Fas, Fat1, Fbxo11, Fdft1, Fdps, Fen1, Fetub, Fgf13, Fgfbp1, Fhip1b, Fip1l1, Fosl1, Fst, Gabarapl2, Gabrd, Gadd45a, Gapdh, Gbp2, Gch1, Gchfr, Gip, Gjb6, Glrx, Glrx3 (PMID 17616710)
- Gmfb, Gmfg, Gng5, Gng8, Golga7, Gpd2, Gpx1, Grem1, Grpel1, Gss, Gstp1, Gtf2b, H2az1, Hal, Hat1, Hba-a2, Hcfc2, Hif1a, Hist1h2bg, Hmox1, Hnrnpd, Hprt1, Hsp90aa1, Hspa5, Hspa8, Hspb1, Hspb3, Hspd1, Hspe1, Id1, Id3, Ide, Idh3a, Ifrd1, Il18, Il1b, Il24, Impa1, Inpp5d, Itgb4, Itm2b, Junb, Ka11, Kcnj12, Kcnk6, Kcnn4, Klf10, Klk10, Klk6, Kpna2, Krt1, Krt12, Krt14, Krt17, Krt20, Krt5, Lamp2, Lin7c, Lmbrd1, Lpl, Ltbp1, Lxn, Lypd3, Lypla1, Mal2, Map1lc3b, Mapk1, Mapk6, Mapre1, Marchf3, Mark3, Mcl1, Me1, Mgat2, Mgmt, Mk1, Morf4l2, Myl12b, Mrpl17, Mrs2, Msln, Mterf3, Mtpn, Mug1, Myo1b, Myo5b, Nat1, Ndel1, Ndufv3, Nedd8, Nherf1, Nit1, Nme1, Nme2, Nop58, Nolc1, Npm1, Nppb, Nr4a1, Nr4a3, Nras, Nrg1, Nucb2, Nup107, Nup155, Nup50, Oas1a, Ocln, Odc1, Olfm3, Olr1433, Or2a57, Or2r3b, Or2t44b, Or2y11, Orc1, Orc4, Ostf1, Pafah1b1, Pafah1b2, Pawr, Pclaf, Pcmt1, Pcna, Pctp, Pfn2, Pgam1, Phlda1, Pitpna, Pitpnb, Pla2g4a, Plaa, Plaat3, Plcd4, Plk2, Pln, Pmm1, Pno1, Pnoc, Pomgnt1, Ppid, Ppif, Ppil3, Ppp1cb, Ppp1r15a, Ppp1r2, Ppp1r7, Ppp2ca, Ppp2cb, Ppp2r2a (PMID 17616710)
- Ppp4r1, Prdx1, Prep, Prkar1a, Prkg2, Prnp, Prss27, Psen1, Psma1, Psma2, Psma3l, Psma5, Psma6, Psmb1, Psmb2, Psmb7, Psmb9, Psmc1, Psmc2, Psmc4, Psmd1, Psmd12, Psmd6, Psmd9, Ptp4a1, Ptprv, Pvr, Rab11a, Rab1a, Rab21, Rab7a, Ran, Rap1b, Rbm4b, Rbp2, Rcn2, Rgs5, Ripk3, Rnd3, Rnf181, Rraga, Rragb, RT1-Db1, Runx1, S100a10, S100a6, S100a8, Sar1a, Scarb2, Sdad1, Sdc1, Sec11c, Sele, Serinc3, Serpina12, Serpinb2, Serpinb3, Sertad1, Sh2d2a, Sh3kbp1, Slc16a1, Slc20a1, Slc25a25, Slc25a3, Slc30a1, Slc35b1, Slc35b2, Slc7a1, Slc7a8, Slfn3, Slpi-ps1, Smpd1, Smpd3, Smu1, Snx16, Spink7, Ssr1, Ssr4, St13, Stip1, Sub1, Taf9, Tap1, Tbc1d20, Tcp1, Tg, Tgfa, Tgm1, Thyn1, Timeless, Timm8a1, Timp1, Tmed10, Tmed2, Tmem106b, Tmprss11d, Tmsb10, Tnfrsf12a, Tnnt2, Tob1, Tomm70, Tpm3, Trib3, Tsg101, Ttc1, Ttc12, Ttpa, Twf1, Txndc9, Txnl1, Txnrd1, Tyms, Uba5, Ubb, Ubd, Ube2d2, Ube2d3, Ube2n, Ubqln1, Ufd1, Ugcg, Uhmk1, Upb1, Uso1, Usp14, Usp15, Usp2, Vamp3, Vamp5, Vapa, Vcp, Vgf, Vps26a, Wdr12, Wipi2, Yme1l1, Ythdc1, Ywhab, Ywhag, Ywhah, Ywhaz, Zmat3, Zng1a (PMID 17616710)
- Ptgs1, Ptgs2 (PMID 12189197)
- Jun (PMID 16510608)
- Nos2 (PMID 15264214)
- Vegfc (PMID 16777990)

Nitrosobenzylmethylamine results in decreased expression of mRNA:
- Abca2, Abcb6, Acaa2, Acot2, Actn3, Adh7, Akr7a2, Akr7a3, Aldh1a1, Aldh1a7, Aldh2, Aldh3a1, Aldh3a2, Angpt1, Aox1, Apoe, Ascl2, Atp1b3, Bcat2, Bdnf, Bhlhe40, Cbs, Cbx7, Ccl20, Cd47, Ces1e, Ces1d, Ckb, Coasy, Csad, Cx3cl1, Cyp2f4, Cyp2t1, Decr1, Dhcr7, Ece1, Ech1, Echs1, Eci1, Eef2k, Emp1, Entpd5, Epcam, Ces1c, F3, Fat2, Fmo3, Fxyd3, Gclm, Gne, Grk1, Gsta2, Gsta3, Gstk1, Gstm3, Gstt2, Gtf2i, H1f0, Hadh, Hmgn3, Hsd3b2, Htr3b, Idh1, Ift172, Il3ra, Impa2, Impdh2, Itpr1, Ivd, Kcnh1, Klf15, Klf5, Krt15, Lgr4, Lhpp, Lrp2, Macrod1, Map2k6, Mapk8ip1, Megf6, Mgst1, Mical2, Mipep, Mt3, Mtarc2, Nbl1, Nenf, Nfia, Nop53, Nr3c1, Oat, Or8g34, Padi1, Pafah1b3, Pdk2, Pecr, Phgdh, Prb1, Prss23, Psen2, Ptbp3, Ptn, Pycard, Pygl, Rabif, Rassf9, Rps15, Rtkn, Selenbp1, Slc1a3, Slc2a4, Slc37a4, Spata7, Stmn1, Sult1b1, Synj2, Tep1, Thumpd1, Tp63, Tsc22d3, Tspo, Txnip, Ugdh, Ugt1a8, Wfdc1, Xrcc1, Xylt2 (PMID 17616710)
- Cyp2a3 (PMID 12167220)

Nitrosobenzylmethylamine results in increased expression of protein:
- Jun, Nos2, Ptgs2 (PMID 16510608)
- Pcna (PMID 15547733)

Interactions in context:
- CYP2A3 protein results in increased metabolism of nitrosobenzylmethylamine (PMID 10334207, 12167220)
- CYP2A6 protein results in increased hydroxylation of nitrosobenzylmethylamine (PMID 12919726)
- Curcumin inhibits the reaction [CYP2B1 protein results in increased metabolism of nitrosobenzylmethylamine] (PMID 16805852)
- CYP2B1 protein results in increased metabolism of nitrosobenzylmethylamine (PMID 16805852)
- [Ethanol co-treated with nitrosobenzylmethylamine] results in increased expression of CYP2E1 protein (PMID 16704527)
- Plant Preparations inhibits the reaction [nitrosobenzylmethylamine results in increased expression of JUN mRNA] (PMID 16510608)
- Plant Preparations inhibits the reaction [nitrosobenzylmethylamine results in increased expression of JUN protein] (PMID 16510608)
- Plant Preparations inhibits the reaction [nitrosobenzylmethylamine results in increased expression of NOS2 mRNA] (PMID 16510608)
- Plant Preparations inhibits the reaction [nitrosobenzylmethylamine results in increased expression of NOS2 protein] (PMID 16510608)
- Irinotecan inhibits the reaction [nitrosobenzylmethylamine results in increased expression of PCNA protein] (PMID 15547733)
- Resveratrol inhibits the reaction [nitrosobenzylmethylamine results in increased expression of PTGS1 mRNA] (PMID 12189197)
- Plant Preparations affects the reaction [nitrosobenzylmethylamine results in increased expression of PTGS2 mRNA] (PMID 16510608)
- Plant Preparations inhibits the reaction [nitrosobenzylmethylamine results in increased expression of PTGS2 mRNA] (PMID 16777990)
- Plant Preparations inhibits the reaction [nitrosobenzylmethylamine results in increased expression of PTGS2 protein] (PMID 16510608)
- Resveratrol inhibits the reaction [nitrosobenzylmethylamine results in increased expression of PTGS2 mRNA] (PMID 12189197)
- Plant Preparations inhibits the reaction [nitrosobenzylmethylamine results in increased expression of VEGFC mRNA] (PMID 16777990)
